Curated chemical-gene interactions, Comparative Toxicogenomics Database
Organism: Homo sapiens

The compound results in increased expression of mRNA:
- CYP1A2, CYP2A6, CYP2B6, CYP3A4, NR1I3 (PMID 22310298)

The compound results in decreased activity of protein:
- CYP2C9, CYP2E1 (PMID 22634058)
- CYP2D6, CYP3A4 (PMID 20183062)
- CYP2B6 (PMID 22310298)

The compound results in increased activity of protein:
- CYP3A4 (PMID 22310298)
- ESR1 (PMID 15064155)
- NR1I3 (PMID 28927721)

Interactions in context:
- [the compound binds to ALB protein] which affects the activity of ACHE protein (PMID 31362050)
- the compound binds to and affects the folding of ALB protein (PMID 31362050)
- the compound inhibits the reaction [CYP2C9 protein results in increased hydroxylation of Tolbutamide] (PMID 22634058)
- the compound inhibits the reaction [CYP2E1 protein results in increased hydroxylation of Chlorzoxazone] (PMID 22634058)
- the compound binds to and results in increased activity of NR1I2 protein (PMID 21115097)

Compound: phenthoate (MeSH C008838)
